EC 3.5.1.65: theanine hydrolase (BRENDA)
Reaction: N5-Ethyl-L-glutamine + H2O = L-glutamate + ethylamine
Class: Hydrolases > Acting on carbon-nitrogen bonds, other than peptide bonds > In linear amides
Synonyms: L-theanine hydrolase, L-theanine hydrolyzing enzyme, theanine hydrolyzing enzyme, theanine hydrolytic enzyme, theanine ethylamidohydrolase, hydrolase, theanine

Tsushida, T.; Takeo, T. An enzyme hydrolyzing L-theanine in tea leaves (1985), Agric. Biol. Chem., 49, 2913-2917.
Organisms: Camellia sinensis
Protein: tea; cv. Yabukita
Natural substrates and products: N5-ethyl-L-glutamine + H2O -> L-glutamate + ethylamine (L-theanine, gamma-glutamylethylamide, principal component of taste of tea); N5-ethyl-L-glutamine + H2O -> L-glutamate + ethylamine (part in metabolism of theanine in tea leaves: theanine is involved in the biosynthesis of other compound in tea plants, theanine also appears to be involved in storage or transport of nitrogen in non-toxic form in tea plants)
Substrates and products: substrate specificity; also acts on other N-alkyl-L-glutamines; no activity with N-methylpropionamide and N-ethylpropionamide; N5-isobutyl-L-glutamine + H2O -> L-glutamate + isobutylamine (gamma-glutamyl-isobutylamide, 136% of activity compared to L-theanine); N5-methyl-L-glutamine + H2O -> L-glutamate + methylamine (gamma-glutamylmethylamide, 77% of activity compared to L-theanine); N5-n-butyl-L-glutamine + H2O -> L-glutamate + n-butylamine (gamma-glutamyl-n-butylamide, 276% of activity compared to L-theanine); N5-n-pentyl-L-glutamine + H2O -> L-glutamate + n-pentylamine (gamma-glutamyl-n-amylamide, 211% of activity compared to L-theanine); N5-n-propyl-L-glutamine + H2O -> L-glutamate + n-propylamine (gamma-glutamyl-n-propylamide, 144% of activity compared to theanine)
Metals and ions: potassium ion and phosphate ion: no effect
Activators (+): L-Malic acid (activation, 0.7 mM: 167%, 3.3 mM: 227%, 8 mM: 230%, 13.3 mM: 235% of activity compared to H2O); D-malic acid, 8 mM, no effect
Inhibitors (-): acetic acid (8 mM: 88% of activity compared to H2O); acidic amino acid; beta-Alanine (partial inhibition, 8 mM: 89% of activity compared to H2O); glycine (8 mM: 99% of activity compared to H2O); L-alanine (strong inhibition, 0.7 mM: 67%, 3.3 mM: 50%, 8 mM: 45%, 53.3 mM: 23% of activity compared to H2O); L-asparagine (strong inhibition, 8 mM: 76% of activity compared to H2O); L-aspartic acid (strong inhibition, 8 mM: 53% of activity compared to H2O); L-Citric acid (8 mM: 95% of activity compared to H2O); L-Glutamic acid (strong inhibition, 0.7 mM: 86%, 3.3 mM: 58%, 8 mM: 56%, 53.3 mM: 25% of activity compared to H2O); L-glutamine (strong inhibition, 8 mM: 75% of activity compared to H2O); L-leucine (partial inhibition, 8 mM: 89% of activity compared to H2O); L-serine (partial inhibition, 8 mM: 95% of activity compared to H2O); Maleic acid (8 mM: 98% of activity compared to H2O); D-alanine, 8 mM, and D-malic acid, 8 mM: no effect; oxaloacetic acid (strong inhibition, 8 mM: 59% of activity compared to H2O); succinic acid (strong inhibition, 8 mM: 77% of activity compared to H2O)
Source tissue: leaf
pH optimum: 8.5
pH range: 6.5-9 (pH 6.5: about 22% of maximal activity, pH 9.0: about 95% of maximal activity); 7.5 (about half of maximum activity at pH 7.5)
Stability: enzyme very unstable; theanine hydrolase activity increases slightly during first 10 h after plucking but thereafter decreased gradually
Storage: 4°C, 45% loss of activity within 1 day
Purification: partial, glutaminase could not be separated

Tsushida, T. Metabolism of L-theanine in tea leaves (1987), Jpn. Agric. Res. Q, 21, 42-46.
Organisms: Camellia sinensis
Protein: tea; green tea; cv. Yabukita
Natural substrates and products: N5-ethyl-L-glutamine + H2O -> L-glutamate + ethylamine (predominant amino acid of tea); N5-ethyl-L-glutamine + H2O -> L-glutamate + ethylamine (part in metabolism of theanine in tea leaves: theanine is involved in the biosynthesis of other compound in tea plants, theanine also appears to be involved in storage or transport of nitrogen in non-toxic form in tea plants)
Substrates and products: substrate specificity; also acts on other N-alkyl-L-glutamines; no activity with N-methylpropionamide and N-ethylpropionamide; N5-isobutyl-L-glutamine + H2O -> L-glutamate + isobutylamine (gamma-glutamyl-isobutylamide, 136% of activity compared to L-theanine); N5-methyl-L-glutamine + H2O -> L-glutamate + methylamine (gamma-glutamylmethylamide, 77% of activity compared to L-theanine); N5-n-butyl-L-glutamine + H2O -> L-glutamate + n-butylamine (gamma-glutamyl-n-butylamide, 276% of activity compared to L-theanine); N5-n-pentyl-L-glutamine + H2O -> L-glutamate + n-pentylamine (gamma-glutamyl-n-amylamide, 211% of activity compared to L-theanine); N5-n-propyl-L-glutamine + H2O -> L-glutamate + n-propylamine (gamma-glutamyl-n-propylamide, 144% of activity compared to theanine)
Metals and ions: potassium ion and phosphate ion: no effect
Activators (+): L-Malic acid
Inhibitors (-): acidic amino acid; L-alanine
Source tissue: leaf
pH optimum: 8.5
pH range: 6.5-9 (pH 6.5: about 22% of maximal activity, pH 9.0: about 95% of maximal activity); 7.5 (about half of maximum activity at pH 7.5)
Stability: theanine hydrolase activity increases slightly during first 10 h after plucking but thereafter decreased gradually
Purification: partial, glutaminase could not be separated

Soda, K.; Uchiyama, K.; Ogata, K. Metabolism of L-theanine, D-theanine and the related compounds in bacteria. Part I. Bacterial and enzymatic hydrolysis of L- and D-isomers of theanine and identification of products (1966), Agric. Biol. Chem., 30, 541-546.
Organisms: Pseudomonas aeruginosa, Pseudomonas fluorescens, Pseudomonas sp., Pseudomonas sp. T-1
Protein: T-1 [Pseudomonas sp., Pseudomonas sp. T-1]
Reaction and mechanism: N5-ethyl-L-glutamine + H2O = L-glutamate + ethylamine (stoichiometry of reaction) [Pseudomonas fluorescens, Pseudomonas aeruginosa, Pseudomonas sp.]
Natural substrates and products: N5-ethyl-L-glutamine + H2O -> L-glutamate + ethylamine (N-ethyl-gamma-L-glutamine) [Pseudomonas aeruginosa]
Substrates and products: N5-ethyl-L-glutamine + H2O -> L-glutamate + ethylamine [Pseudomonas fluorescens, Pseudomonas aeruginosa, Pseudomonas sp., Pseudomonas sp. T-1]
Activators (+): D-glutamate (activation and induction) [Pseudomonas aeruginosa]; L-glutamate (activation and induction) [Pseudomonas aeruginosa]; L-Theanine (activation and induction) [Pseudomonas aeruginosa]
pH optimum: 8 (assay at) [Pseudomonas fluorescens, Pseudomonas aeruginosa, Pseudomonas sp.]
Temperature optimum: 37 °C (assay at) [Pseudomonas fluorescens, Pseudomonas aeruginosa, Pseudomonas sp.]
Purification: partial, glutaminase could not be separated [Pseudomonas aeruginosa]

Soda, K.; Uchiyama, K.; Ogata, K. Metabolism of L-theanine, D-theanine and the related compounds in bacteria. Part II. Purification and properties of the enzyme hydrolyzing L-theanine, D-theanine and the related compounds (1966), Agric. Biol. Chem., 30, 547-557.
Organisms: Pseudomonas aeruginosa
Natural substrates and products: N5-ethyl-L-glutamine + H2O -> L-glutamate + ethylamine
Substrates and products: D-glutamine + H2O -> D-glutamate + NH3; L-glutamine + H2O -> L-glutamate + NH3; substrate specificity; no activity with L-asparagine, D-asparagine or acetamide; N5-ethyl-D-glutamine + H2O -> D-glutamate + ethylamine (D-theanine, probably by the same enzyme like L-theanine); theanine + hydroxylamine -> gamma-glutamylhydroxamic acid + ethylamine (transferase reaction)
Metals and ions: no activation by phosphate ions
Inhibitors (-): CuSO4 (10 mM: strong inhibition); EDTA (10 mM: 30% inhibition); HgCl2 (1 mM: strong inhibition); iodoacetate (2 mM: strong inhibition, protected partially, about 30%, by preincubation, 15 min, with 20 mM 2-mercaptoethanol); no inhibition by urea, p-chloromercuribenzoate, NaF or KF
KM: 5.8 mM for L-Theanine (partial purified enzyme); 9.2 mM for D-theanine (partial purified enzyme)
Specific activity: 36.83 µmol/min/mg
pH optimum: 8 (assay at); 8.5-9
pH range: 5.5-10.5 (about half of maximum activity at pH 5.5 and 10.5)
Temperature optimum: 37 °C (assay at)
pH stability: 5-9.5 (quite stable between)
Thermal stability: 55 °C (60 min, stable at over a wide range of pH); 55 °C (above 55°C: rapid inactivation of enzyme); 60 °C (15 min, rapid inactivation of enzyme)